# Deoxyribose-phosphate aldolase (gene DEOC, UniProt Q18C22, HMDBP12281); also called DERA, 2-deoxy-D-ribose 5-phosphate aldolase, Phosphodeoxyriboaldolase, Deoxyriboaldolase

Organism: Clostridioides difficile 630
EC: 4.1.2.4
Specific function: Catalyzes a reversible aldol reaction between acetaldehyde and D-glyceraldehyde 3-phosphate to generate 2-deoxy-D-ribose 5-phosphate.
Domains: DeoC (PF01791)

## Pathways
2-deoxy-D-ribose 1-phosphate degradation; pentose phosphate pathway

## Associated metabolites
2-Deoxy-D-ribose

## Gene Ontology
Biological process: carbohydrate catabolic process; deoxyribonucleotide catabolic process; deoxyribose phosphate catabolic process
Cellular component: cytoplasm
Molecular function: deoxyribose-phosphate aldolase activity

## References
PMID 16804543